Glyoxylate cycle in Mycobacterium tuberculosis (strain ATCC 25177 / H37Ra)

Class: Carbohydrate metabolism

Sub-pathway: (S)-malate from isocitrate
Step 2 of 2: Malate synthase G, gene glcB (MRA_1848), UniProt A5U3K4, EC 2.3.3.9
  glyoxylate + acetyl-CoA + H2O = (S)-malate + CoA + H(+) [RHEA:18181]
  Cofactors: Mg(2+)
  Location: Cytoplasm
  Evidence for the pathway: by sequence model
